MNXR105844: Y+LAT2 Utilized transport

Reaction: Na(+) [side 1] + L-methionine [side 1] + L-arginine [side 2] = Na(+) [side 2] + L-methionine [side 2] + L-arginine [side 1]
Mass and charge balanced. Transport between compartments.
Compounds:
- Na(+) (MNXM27; chebi:29101), Na, charge 1, SMILES [Na+]
- L-methionine (MNXM738804; chebi:57844), C5H11NO2S, charge 0, SMILES CSCC[C@H]([NH3+])C(=O)[O-]
- L-arginine (MNXM739527; chebi:32682), C6H15N4O2, charge 1, SMILES NC(=[NH2+])NCCC[C@H]([NH3+])C(=O)[O-]

The same reaction in each source database:
- BiGG r1933 (Y+LAT2 Utilized transport): L-Methionine [cytosol] + Sodium [cytosol] + L-Arginine [extracellular] = L-Arginine [cytosol] + L-Methionine [extracellular] + Sodium [extracellular]
- Rhea 70843: L-arginine(in) + L-methionine(out) + Na(+)(out) = L-arginine(out) + L-methionine(in) + Na(+)(in)
- VMH r1933: Sodium [extracellular] + L-arginine [cytosol] + L-methionine [extracellular] => Sodium [cytosol] + L-arginine [extracellular] + L-methionine [cytosol]
